Organism: Staphylococcus haemolyticus (strain JCSC1435)

Sub-pathway: UMP from uracil
Step 1 of 1: Uracil phosphoribosyltransferase, gene upp (SH0923), UniProt Q4L7Z3, EC 2.4.2.9
  UMP + diphosphate = 5-phospho-alpha-D-ribose 1-diphosphate + uracil [RHEA:13017]
  Cofactors: Mg(2+)
  Regulation: Allosterically activated by GTP.
  Evidence for the pathway: by sequence model

Sub-pathway: UMP from uridine
Step 1 of 1: Uridine kinase, gene udk (SH1308), UniProt Q4L6V8, EC 2.7.1.48
  uridine + ATP = UMP + ADP + H(+) [RHEA:16825]
  cytidine + ATP = CMP + ADP + H(+) [RHEA:24674]
  Location: Cytoplasm
  Evidence for the pathway: by sequence model

Pathway: UMP biosynthesis via salvage pathway (pyrimidine metabolism) in Staphylococcus haemolyticus (strain JCSC1435).
